# glycoprotein hormone beta-5
KEGG ortholog K25484
Symbol: GPHB5

## Pathways
  cAMP signaling pathway (map04024)
  Neuroactive ligand-receptor interaction (map04080)

## Functional classification
  KEGG Orthology (KO) > Brite Hierarchies > Protein families: signaling and cellular processes > Cytokines and neuropeptides
  Cytokines and neuropeptides > Neuropeptides > GPCR binding

## Genes in model organisms
  Homo sapiens (human): GPHB5
  Mus musculus (house mouse): Gphb5
  Drosophila melanogaster (fruit fly): Gpb5
  Rattus norvegicus (rat): Gphb5
  Danio rerio (zebrafish): gphb5

## Cross-references
  GO: 0031531

## References
  Hsu SY et al. Evolution of glycoprotein hormone subunit genes in bilateral metazoa: identification of two novel human glycoprotein hormone subunit family genes, GPA2 and GPB5. Mol Endocrinol 16:1538-51 (2002) PMID:12089349
